Organism: Paracidovorax citrulli (strain AAC00-1) (Acidovorax citrulli)

Member: tRNA-cytidine(32) 2-sulfurtransferase, gene ttcA (Aave_4231), UniProt A1TUY3, EC 2.8.1.-
  cytidine(32) in tRNA + S-sulfanyl-L-cysteinyl-[cysteine desulfurase] + AH2 + ATP => 2-thiocytidine(32) in tRNA + L-cysteinyl-[cysteine desulfurase] + A + AMP + diphosphate + H(+) [RHEA:57048]
  Cofactors: Mg(2+), [4Fe-4S] cluster
  Location: Cytoplasm
  Function: Catalyzes the ATP-dependent 2-thiolation of cytidine in position 32 of tRNA, to form 2-thiocytidine (s(2)C32). The sulfur atoms are provided by the cysteine/cysteine desulfurase (IscS) system.
  Evidence for the pathway: by sequence model

Pathway: tRNA modification in Paracidovorax citrulli (strain AAC00-1) (Acidovorax citrulli).
